MNXR103490: RE0928

Reaction: UDP (MNXM1102128) + 3',5'-diiodothyroacetate-beta-D-glucuronoside (MNXM166037) + H(+) (MNXM1) = UDP-alpha-D-glucuronate (MNXM1104890) + 3',5'-diiodothyroacetate (MNXM166036)
Mass and charge balanced.

The same reaction in each source database:
- BiGG RE0928R (RE0928): H+ + UDP C9H11N2O12P2 + 3',5'-diiodothyroacetate-beta-D-glucuronoside = UDP-D-glucuronate + 3',5'-diiodothyroacetate
- VMH RE0928C: UDP-D-glucuronate + 3,5-diiodothyroacetate => h + UDP + 3,5-diiodothyroacetate-beta-D-glucuronoside
- VMH RE0928R: UDP-D-glucuronate + 3,5-diiodothyroacetate => h + UDP + 3,5-diiodothyroacetate-beta-D-glucuronoside
